Transcription factor: EZH2 (enhancer of zeste 2 polycomb repressive complex 2 subunit)
Species: Homo sapiens
Database: HTRIdb
Content: experimentally verified transcription factor binding to human genes, grouped by technique and paper

Chromatin Immunoprecipitation, PMID 18430739 (1):
RUNX3

Chromatin Immunoprecipitation, PMID 18460542 (1):
HOXA7
